Organism: Homo sapiens
Source: CollecTRI2
Regulator class: transcription cofactor
Content: signed links from curated resources and from text mining of abstracts (ExTRI2); counts in brackets are statements of an increase or a decrease

Activated targets (5):
- MLH3 (mutL homolog 3): ExTRI2; PMID 34157484
- MSH2 (mutS homolog 2): ExTRI2; PMID 34157484
- MSH3 (mutS homolog 3): ExTRI2; PMID 34157484
- MSH6 (mutS homolog 6): ExTRI2; PMID 34157484
- NR3C1 (nuclear receptor subfamily 3 group C member 1): ExTRI2; PMID 30698747

Regulator: ARGLU1 (arginine and glutamate rich 1)
